Possible Homo sapiens genes, matched automatically to the figure's text: LAT, PYGL, GPI, RPE, LPA, CS, FH, OGDH, PSD, OMP, 100187907, DCT

Caption: Predicted model of the S. velum symbiont cell. The diagram, based on the gene annotation of the symbiont genome, depicts key functional systems and metabolic pathways: sulfur oxidation, electron transport, ATP synthases, CO2-fixation via the Calvin Cycle, gluconeogenesis, polyglucose synthesis, glycolysis, TCA and glyoxylate cycles, synthesis of amino acids, fatty acids, lipids, isoprenoids via non-mevalonate pathway, and the cell wall, solute transporters, protein secretion systems, and the type IV pilus. Different protein categories are color-coded and the individual subunits indicated by shape symbols. The direction of substrate transport across the membrane is shown with arrows. Components of the electron transport chain are arranged from the lowest to the highest electronegativity of the electron donors (blue) and acceptors (red). The corresponding electronegativity values are listed next to the respective enzymes. Enzymes shared between glycolysis, gluconeogenesis, and the Calvin cycle are designated in green. Enzymes unique to these pathways are designated in red. Enzymes shared between the Calvin cycle and the pentose phosphate cycle are designated in blue. Amino acids which may be essential for the host are designated in red. Speculated pathways are designated with a question mark. The abbreviations used, the respective full gene product names, and the corresponding NCBI protein ID references are listed in Additional file : Table S3.
Paper: The genome of the intracellular bacterium of the coastal bivalve, Solemya velum: a blueprint for thriving in and out of symbiosis. Oleg Dmytrenko, et al. BMC Genomics. 2014;15:924. PMC4287430, F1
Pathway figure: Predicted model of the S
